OptFlux repository model iCyn731: arsenate detoxification IV (mycothiol)
Organism: an organism that the file does not name
1 reaction and 1 gene.
The model file names no subsystems; reactions are grouped by the subsystem or pathway that their identifiers have in BiGG, VMH, KEGG or MetaCyc, so a group may be only a fragment of its pathway.

- H2O [cytosol] + ATP [cytosol] + Arsenite [cytosol] → H+ [cytosol] + ADP [cytosol] + Phosphate [cytosol] + Arsenite [periplasm]. arsenite efflux via ATP hydrolysis (periplasm) (EC 3.6.3.16), encoded by Cyan7425_2956.